Reaction catalysed:
- D-ribitol 5-phosphate + CTP + H(+) = CDP-L-ribitol + diphosphate
Rhea reactions: D-ribitol 5-phosphate + CTP + H(+) = CDP-L-ribitol + diphosphate (RHEA:12456)
Pathways recorded on its proteins:
- Cell wall biogenesis; poly(ribitol phosphate) teichoic acid biosynthesis (40)
- Protein modification; protein glycosylation (6)
- Capsule biogenesis; capsule polysaccharide biosynthesis (2)

Swiss-Prot proteins (49 in 40 organisms):
- Bacillus spizizenii (strain ATCC 23059 / NRRL B-14472 / W23) (Bacillus subtilis subsp. spizizenii): tarI (Q8RKI9)
- Bos taurus (Bovine): CRPPA (E1BCH6)
- Danio rerio (Zebrafish) (Brachydanio rerio): crppa (A0JPF9)
- Haemophilus influenzae: acs1 (Q48154), bcs1 (Q48230)
- Homo sapiens (Human): CRPPA (A4D126)
- Lacticaseibacillus paracasei (strain ATCC 334 / BCRC 17002 / CCUG 31169 / CIP 107868 / KCTC 3260 / NRRL B-441) (Lactobacillus paracasei): tarI (Q03A83)
- Lactiplantibacillus plantarum (strain ATCC BAA-793 / NCIMB 8826 / WCFS1) (Lactobacillus plantarum): tarI (Q88W46)
- Listeria innocua serovar 6a (strain ATCC BAA-680 / CLIP 11262): tarI (Q92CV0)
- Listeria monocytogenes serotype 4b (strain F2365): tarI (Q720Y7)
- Listeria monocytogenes serovar 1/2a (strain ATCC BAA-679 / EGD-e): tarI (Q8Y832)
- Mus musculus (Mouse): Crppa (Q5RJG7)
- Rattus norvegicus (Rat): Crppa (Q5S6T3)
- Staphylococcus aureus (strain COL): tarI1 (Q5HJC1), tarI2 (Q5HJC5)
- Staphylococcus aureus (strain MRSA252): tarI1 (Q6GK57), tarI2 (Q6GK63)
- Staphylococcus aureus (strain MSSA476): tarI1 (Q6GCL7), tarI2 (Q6GCM3)
- Staphylococcus aureus (strain MW2): tarI1 (Q7A1W0), tarI2 (Q8NYI0)
- Staphylococcus aureus (strain Mu50 / ATCC 700699): tarI1 (Q99WW8), tarI2 (P65176)
- Staphylococcus aureus (strain N315): tarI1 (Q7A7V0), tarI2 (P65177)
- Staphylococcus aureus (strain NCTC 8325 / PS 47): tarI (Q2G1C0), tarI' (Q2G2C4)
- Staphylococcus aureus (strain USA300): tarI1 (Q2FK15)
- Staphylococcus aureus (strain bovine RF122 / ET3-1): tarI1 (Q2YV73), tarI2 (Q2YV76)
- Staphylococcus epidermidis (strain ATCC 12228 / FDA PCI 1200): tarI (Q8CQ77)
- Staphylococcus epidermidis (strain ATCC 35984 / DSM 28319 / BCRC 17069 / CCUG 31568 / BM 3577 / RP62A): tarI (Q5HRJ7)
- Staphylococcus saprophyticus subsp. saprophyticus (strain ATCC 15305 / DSM 20229 / NCIMB 8711 / NCTC 7292 / S-41): tarI (Q4A0A8)
- Streptococcus agalactiae serotype III (strain NEM316): tarI (Q8E4B4)
- Streptococcus agalactiae serotype Ia (strain ATCC 27591 / A909 / CDC SS700): tarI (Q3K093)
- Streptococcus agalactiae serotype V (strain ATCC BAA-611 / 2603 V/R): tarI (Q8DYQ7)
- Streptococcus pneumoniae (strain 70585): tarI (C1C7P9)
- Streptococcus pneumoniae (strain ATCC 700669 / Spain 23F-1): tarI (B8ZJT5)
- Streptococcus pneumoniae (strain ATCC BAA-255 / R6): tarI (Q8DPI2)
- Streptococcus pneumoniae (strain CGSP14): tarI (B2IQ63)
- Streptococcus pneumoniae (strain Hungary19A-6): tarI (B1IC62)
- Streptococcus pneumoniae (strain JJA): tarI (C1CEM5)
- Streptococcus pneumoniae (strain P1031): tarI (C1CL05)
- Streptococcus pneumoniae (strain Taiwan19F-14): tarI (C1CR35)
- Streptococcus pneumoniae serotype 19F (strain G54): tarI (B5E508)
- Streptococcus pneumoniae serotype 2 (strain D39 / NCTC 7466): tarI (Q04K52)
- Streptococcus pneumoniae serotype 4 (strain ATCC BAA-334 / TIGR4): tarI (Q97QE5)
- Vibrio parahaemolyticus serotype O3:K6 (strain RIMD 2210633): VP1320 (Q87Q30)
- Xenopus tropicalis (Western clawed frog) (Silurana tropicalis): crppa (Q28CZ7)

This is EC 2.7.7.40, D-ribitol-5-phosphate cytidylyltransferase.
Other names: CDP-ribitol diphosphorylase; CDP-ribitol pyrophosphorylase
Class: Transferases (EC 2.-.-.-) > Transferring phosphorus-containing groups (EC 2.7.-.-) > Nucleotidyltransferases (EC 2.7.7.-)
